MNXR122831: xyloglucan 6-xylosyltransferase

Reaction: UDP + a GXGG xylogulcan = UDP-alpha-D-xylose + a 1,4-beta-D-glucan
Not balanced or not checked.
Compounds:
- UDP (MNXM1102128; chebi:58223), C9H11N2O12P2, charge -3, SMILES O=C1C=CN([C@@H]2O[C@H](COP(=O)([O-])OP(=O)([O-])[O-])[C@@H](O)[C@H]2O)C(=O)N1
- a GXGG xylogulcan (MNXM727169; metacycM:GXGG-Xyloglucans), C29H48O25*2, charge 0, SMILES [*]O[C@@H]1O[C@H](CO)[C@@H](O[C@@H]2O[C@H](CO)[C@@H](O[C@@H]3O[C@H](CO[C@H]4OC[C@@H](O)[C@H](O)[C@H]4O)[C@@H](O[C@@H]4O[C@H](CO)[C@@H](O[*])[C@H](O)[C@H]4O)[C@H](O)[C@H]3O)[C@H](O)[C@H]2O)[C@H](O)[C@H]1O
- UDP-alpha-D-xylose (MNXM1363954; chebi:57632), C14H20N2O16P2, charge -2, SMILES O=C1C=CN([C@@H]2O[C@H](COP(=O)([O-])OP(=O)([O-])O[C@H]3OC[C@@H](O)[C@H](O)[C@H]3O)[C@@H](O)[C@H]2O)C(=O)N1
- a 1,4-beta-D-glucan (MNXM733734; metacycM:1-4-beta-D-Glucan), C24H40O19*2, charge 0, SMILES [*][C@H]1[C@H](O)[C@@H](O)[C@H](O[C@H]2[C@H](O)[C@@H](O)[C@H](O[C@H]3[C@H](O)[C@@H](O)[C@H](O[C@H]4[C@H](O)[C@@H](O)[C@H]([*])O[C@@H]4CO)O[C@@H]3CO)O[C@@H]2CO)O[C@@H]1CO
EC numbers: 2.4.2.39 (xyloglucan 6-xylosyltransferase)

The same reaction in each source database:
- MetaCyc RXN-9461: a 1,4-beta-D-glucan + UDP-alpha-D-xylose => a GXGG xylogulcan + UDP
